IGF2R
Organism: Homo sapiens
Protein name: Cation-independent mannose-6-phosphate receptor

Receptors in cell-cell communication lists:
- DPP4 (Dipeptidyl peptidase 4): listed by Cellinker (via LIANA)
- IGF2 (Insulin-like growth factor 2): listed by HPMR (via LIANA); most lists have ligand and receptor the other way round